Bioinformatics analysis of the serine and glycine pathway in cancer cells
Bioinformatics analysis of the serine and glycine pathway in cancer cells. Alexey Antonov, et al. Oncotarget. 2014 Nov;5(22):11004-11013. PMC4294344, F1

Cancer cells show an increased flux through to the glycolysis, pentose phosphate pathway and high glutamine consumption. Moreover, they also show an increased uptake of glycine and serine. In particular, the serine synthesis pathway utilizes the glycolytic intermediate glycerate-3-phosphate, which is converted by PHGDH, PSAT-1 and PSPH into serine. De novo synthetized serine and glycine fuel on-carbon metabolism. The one-carbon metabolism plays an essential role in the generation of proteins, nucleotides, GSH and substrates for methylation reactions. In red are the cancer-associated genes. PHGDH, phosphoglycerate dehydrogenase; PSAT-1, phosphoserine aminotransferase 1; PSPH, phosphoserine phosphatase; SHMT, Serine hydroxymethyltransferase; GLS-2, glutaminase 2; GLDC, glycine decarboxylase; GSH, glutathione; MTHFR, methylenetetrahydrofolate reductase; SAM, S-adenosylmethionine; SAH, S-adenosylhomomocysteine; THF, tetrahydrofolate; me-THF, 5,10-methylenetetrahydrofolate; F-THF, 10-formyltetrahydrofolate; mTHF, 5-methyltetrahydrofolate; PKM, pyruvate kinase; PPP, pentose phosphate pathway.

Candidate Homo sapiens genes, from OCR of the figure and alias matching: PHGDH, PSPH, PKM, GLS2, SHMT1, GLDC, MTHFR
